MNXR183782: reaction in the MetaNetX namespace

Reaction: ssRNA-with-3phosphate + ssRNA-with-5OH = mRNA + H2O
Not balanced or not checked.
Compounds:
- ssRNA-with-3phosphate (MNXM1100991; seedM:cpd36243)
- ssRNA-with-5OH (MNXM1100999; seedM:cpd36285)
- mRNA (MNXM61508; chebi:33699)
- H2O (WATER; mnx:WATER), H2O, charge 0, SMILES [H]O[H]

The same reaction in each source database:
- ModelSEED rxn40980: H2O + mRNAs = ssRNA-with-3phosphate + ssRNA-with-5OH
